Ubiquinone biosynthesis in Bordetella petrii (strain ATCC BAA-461 / DSM 12804 / CCUG 43448 / CIP 107267 / Se-1111R)

Class: Cofactor biosynthesis

Member: 3-demethoxyubiquinol 3-hydroxylase, gene coq7 (Bpet4032), UniProt A9I769, EC 1.14.99.60
  a 5-methoxy-2-methyl-3-(all-trans-polyprenyl)benzene-1,4-diol + AH2 + O2 = a 3-demethylubiquinol + A + H2O [RHEA:50908]
  Cofactors: Fe cation
  Location: Cell membrane; Peripheral membrane protein
  Evidence for the pathway: by sequence model
Member: 3-octaprenyl-4-hydroxybenzoate carboxy-lyase, gene ubiD (Bpet3633), UniProt A9HZS2, EC 4.1.1.98
  a 4-hydroxy-3-(all-trans-polyprenyl)benzoate + H(+) = a 2-(all-trans-polyprenyl)phenol + CO2 [RHEA:41680]
  Cofactors: prenylated FMN, Mn(2+)
  Location: Cell membrane; Peripheral membrane protein
  Function: Catalyzes the decarboxylation of 3-octaprenyl-4-hydroxy benzoate to 2-octaprenylphenol, an intermediate step in ubiquinone biosynthesis.
  Evidence for the pathway: by sequence model
